TETRA-H-BIOPTERIN (cpd28214) in ModelSEED biochemistry

formula C9H15N5O3, charge 0, mass 241.0; SMILES CC(O)C(O)[C@H]1CNc2nc(N)[nH]c(=O)c2N1; InChIKey FNKQXYHWGSIFBK-NHTYNGABSA-N

Synonyms: (6R)-2-amino-6-(1,2-dihydroxypropyl)-5,6,7,8-tetrahydropteridin-4(1H)-one; 5,6,7,8-tetra-H-biopterin; 5,6,7,8-tetrahydrobiopterin; a tetrahydrobiopterin; phenylalanine hydroxylase cofactor; tetra-hydro-biopterin

MetaCyc TETRA-H-BIOPTERIN; ChEBI 136570

Consumed in:
- 2 NADP + TETRA-H-BIOPTERIN <=> 2 NADPH + 2 H+ + Biopterin (rxn16871, EC 1.5.1.33)
- O2 + Anthranilate + TETRA-H-BIOPTERIN => H2O + 3-Hydroxyanthranilate + BIOPTERIN (rxn17116, EC 1.14.16.3)
- O2 + 1-Alkyl-sn-glycerol + TETRA-H-BIOPTERIN <=> H2O + 1-Hydroxyalkyl-sn-glycerol + BIOPTERIN (rxn19852, EC 1.14.16.5)
- O2 + (S)-Mandelate + TETRA-H-BIOPTERIN => H2O + (S)-4-Hydroxymandelate + BIOPTERIN (rxn20167, EC 1.14.16.6)
- O2 + L-Phenylalanine + TETRA-H-BIOPTERIN => L-Tyrosine + 4alpha-hydroxy-5,6,7,8-tetrahydrobiopterin (rxn20538, EC 1.14.16.1)
- NAD + TETRA-H-BIOPTERIN <=> NADH + H+ + BIOPTERIN (rxn24516, EC 1.5.1.34)
- TETRA-H-BIOPTERIN + UDP-GLUCOSE <=> UDP + H+ + tetrahydrobiopterin-glucoside (rxn26752)
- O2 + L-Tryptophan + TETRA-H-BIOPTERIN => 5-HTP + 4alpha-hydroxy-5,6,7,8-tetrahydrobiopterin (rxn27395, EC 1.14.16.4)
- O2 + L-Tyrosine + TETRA-H-BIOPTERIN => L-Dopa + 4alpha-hydroxy-5,6,7,8-tetrahydrobiopterin (rxn27400, EC 1.14.16.2)
- UDP-glucose + TETRA-H-BIOPTERIN <=> UDP + H+ + tetrahydrobiopterin-glucoside (rxn41684)
- 2 NADP + TETRA-H-BIOPTERIN <=> 2 NADPH + 2 H+ + 6-Pyruvoyltetrahydropterin (rxn49639)